Automatic matches of the figure's words to Homo sapiens gene names (unchecked): AGO2, DGCR8, DROSHA

Caption: The canonical pathway of microRNA (miRNA) processing. In the nucleus, miRNA biogenesis is initiated with RNA polymerase II. Pri-miRNA with a hairpin transcript is further processed to pre-miRNA by the DGCR8/Drosha microprocessor complex. The pre-miRNA is then translocated to the cytoplasm through exportin-5. In the cytoplasm, multidomain human TAR element-binding protein (TRBP) recognizes pre-miRNA and is cleaved by Dicer, resulting in miRNA maturation. In the miRNA-duplex, only one strand is loaded onto the RNA-induced silencing complex (RISC) complex (including the AGO1-4 protein), which then binds to the complementary target gene. Finally, the target mRNA can be suppressed through translation repression or degradation.
Paper: MicroRNA-Based Therapeutics for Drug-Resistant Colorectal Cancer. Eunsun Jung, et al. Pharmaceuticals (Basel). 2021 Feb;14(2):136. PMC7915952, F1
Pathway figure: Canonical pathway of microRNA (miRNA) processing
